RHEA:34451: dTDP-L-rhamnose 4-epimerase

Enzyme classification: EC 5.1.3.25, dTDP-L-rhamnose 4-epimerase
Equation: dTDP-6-deoxy-beta-L-talose = dTDP-beta-L-rhamnose
Left side:
- dTDP-6-deoxy-beta-L-talose [dTDP-6-deoxy-β-L-talose(2−)]: CHEBI:68576; formula C16H24N2O15P2, charge -2; SMILES Cc1cn([C@H]2C[C@H](O)[C@@H](COP(=O)([O-])OP(=O)([O-])O[C@H]3O[C@@H](C)[C@@H](O)[C@@H](O)[C@H]3O)O2)c(=O)[nH]c1=O
Right side:
- dTDP-beta-L-rhamnose [dTDP-6-deoxy-β-L-mannose(2−)]: CHEBI:57510; formula C16H24N2O15P2, charge -2; SMILES Cc1cn([C@H]2C[C@H](O)[C@@H](COP(=O)([O-])OP(=O)([O-])O[C@H]3O[C@@H](C)[C@H](O)[C@@H](O)[C@H]3O)O2)c(=O)[nH]c1=O
Reaction SMILES (left to right): CC1=CN([C@H]2C[C@H](O)[C@@H](COP(=O)([O-])OP(=O)([O-])O[C@H]3O[C@@H](C)[C@@H](O)[C@@H](O)[C@H]3O)O2)C(=O)NC1=O>>CC1=CN([C@H]2C[C@H](O)[C@@H](COP(=O)([O-])OP(=O)([O-])O[C@H]3O[C@@H](C)[C@H](O)[C@@H](O)[C@H]3O)O2)C(=O)NC1=O
Status: approved, chemically balanced.
Cross-references: KEGG R10279; MetaCyc RXN-13776

Enzymes curated in Swiss-Prot (1 proteins, 1 organisms):
- Burkholderia thailandensis (strain ATCC 700388 / DSM 13276 / CCUG 48851 / CIP 106301 / E264): wbiB, dTDP-L-rhamnose 4-epimerase (Q2SYH7; experimental; PMID:21640586)

Literature: PMID:21640586
